Left side:
- 2,6-dichlorobenzoquinone: CHEBI:147298; formula C6H2Cl2O2, charge 0; SMILES O=C1C=C(Cl)C(=O)C(Cl)=C1
- H2O [water]: CHEBI:15377; formula H2O, charge 0; SMILES O
Right side:
- 2-chloro-6-hydroxy-1,4-benzoquinone [2-chloro-6-hydroxy-1,4-benzoquinone(1−)]: CHEBI:147300; formula C6H2ClO3, charge -1; SMILES O=C1C=C([O-])C(=O)C(Cl)=C1
- chloride: CHEBI:17996; formula Cl, charge -1; SMILES [Cl-]
- 2 x H(+) [hydron]: CHEBI:15378; formula H, charge 1; SMILES [H+]
Reaction SMILES (left to right): O=C1C=C(Cl)C(=O)C(Cl)=C1.[H]O[H]>>O=C1C=C([O-])C(=O)C(Cl)=C1.[Cl-].[H+].[H+]
Status: approved, chemically balanced.

Enzymes curated in Swiss-Prot (1 proteins, 1 organisms):
- Cupriavidus pinatubonensis (strain JMP 134 / LMG 1197) (Cupriavidus necator (strain JMP 134)): tcpA, 2,4,6-trichlorophenol monooxygenase (Q471I2; physiological direction left-to-right; experimental; PMID:14662756)

Literature: PMID:14662756, PMID:22949829

These participants make up RHEA:73235: 2,6-dichlorobenzoquinone + H2O = 2-chloro-6-hydroxy-1,4-benzoquinone + chloride + 2 H(+)
Comment: RHEA:73235 part of RHEA:73231
